MNXR205817: reaction in the MetaNetX namespace

Reaction: ibuprofen [side 1] = ibuprofen [side 2]
Mass and charge balanced. Transport between compartments.
Compounds:
- ibuprofen (MNXM724821; chebi:5855), C13H18O2, charge 0, SMILES CC(C)CC1=CC=C(C(C)C(=O)O)C=C1

The same reaction in each source database:
- VMH IBUP_Ritr: ibuprofen-R [cytosol] => ibuprofen-R [endoplasmic reticulum]
- VMH IBUP_Rtdu: ibuprofen-R [extracellular] => ibuprofen-R [cytosol]
- VMH IBUP_Sitr: ibuprofen-S [cytosol] => ibuprofen-S [endoplasmic reticulum]
- VMH IBUP_Stdu: ibuprofen-S [extracellular] => ibuprofen-S [cytosol]
- VMH IBUP_Ste: ibuprofen-S [cytosol] => ibuprofen-S [extracellular]
- VMH IBUP_Stepp: ibuprofen-S [cytosol] => ibuprofen-S [periplasm]
- VMH IBUP_Stex: ibuprofen-S [extracellular] => ibuprofen-S [periplasm]
